Ceramide (cpd00167) in ModelSEED biochemistry

formula C19H36NO3R, charge 0, mass 327.0; SMILES *C(=O)N[C@@H](CO)[C@H](O)/C=C/CCCCCCCCCCCCC

Synonyms: Cer(d18:1/24:1); N-(tetracosenoyl)-sphing-4-enine; N-Acylsphingosine; N-C24:1sphingosine; N-tetracosaenoylsphing-4-enine; a (4E)-sphing-4-enine ceramide; a ceramide; a sphing-4-enine ceramide

KEGG C00195; MetaCyc N-Acylsphingosine; ChEBI 74457

Formed in:
- H2O + Glucocerebroside <=> D-Glucose + Ceramide (rxn01089, EC 3.2.1.45, 3.2.1.62)
- H2O + Cerebroside <=> Galactose + Ceramide (rxn01091, EC 3.2.1.46, 3.2.1.62)
- H2O + Sphingomyelin <=> H+ + Ceramide + Phosphocholine (rxn01844, EC 3.1.4.12)
- H2O + Cerebroside <=> Ceramide + beta D-Galactose (rxn02582, EC 3.2.1.46)
- H2O + Ceramide phosphate <=> Phosphate + Ceramide (rxn04378, EC 3.1.3.-, 3.1.3.4)
- Sphingoid + Acyl-CoA <=> CoA + H+ + Ceramide (rxn06012, EC 2.3.1.24)
- H2O + Glycosyl-N-acylsphingosine <=> Ceramide + Sugar (rxn06013, EC 3.2.1.62)
- H2O + Oligoglycosylglucosylceramide <=> Ceramide + Oligoglycosylglucose (rxn06594, EC 3.2.1.123)
- H2O <=> Ceramide (rxn07066, EC 3.2.1.123)
- O2 + Dihydroceramide + AH2 <=> 2 H2O + Ceramide + A (rxn07109, EC 1.14.-.-)
- 1,2-Diacyl-sn-glycerol + inositol-phosphoryl-D-ceramide <=> Ceramide + 1-Phosphatidyl-myo-inositol (rxn13015)
- H2O + inositol-phosphoryl-D-ceramide <=> Ceramide + Inositol 3-phosphate (rxn13017)
- Sphinganine + Long-chain acyl-CoA <=> CoA + Ceramide (rxn13020)
- H2O + Glucocerebroside <=> Ceramide + beta-D-Glucose (rxn15217, EC 3.2.1.45)
- H2O + Glucocerebroside <=> Ceramide + alpha-D-Glucose (rxn15218, EC 3.2.1.45)
- H2O + Cerebroside <=> Ceramide + alpha-D-Galactose (rxn15414, EC 3.2.1.46)
- H2O + (Glc)1(*)1(Cer)1 <=> Ceramide + Dextrin (rxn39625)
- H2O + 3'-LM1-NeuGc <=> Ceramide + nLc4 (rxn39680)
- H2O + A-GALACTOSYLCERAMIDE <=> Galactose + Ceramide (rxn43529, EC 3.2.1.46)
- H2O + Glycosyl-N-acylsphingosine <=> Ceramide + D-aldohexoses (rxn43709, EC 3.2.1.62)
- O2 + 2 H+ + CPD3DJ-82 + 2 FERROCYTOCHROME-B5 <=> 2 H2O + Ceramide + 2 FERRICYTOCHROME-B5 (rxn47461)
- Sphingoid + C26-CoA <=> CoA + H+ + Ceramide (rxn50612)
- Sphingoid + ACYL-COA <=> CoA + H+ + Ceramide (rxn60369)
Consumed in:
- H2O + H+ + Ceramide <=> Carboxylic acid + Sphingoid (rxn01085, EC 3.5.1.23)
- ATP + Ceramide <=> ADP + H+ + Ceramide phosphate (rxn01087, EC 2.7.1.138)
- UDP-glucose + Ceramide <=> UDP + H+ + Glucocerebroside (rxn01088, EC 2.4.1.80)
- UDP-galactose + Ceramide <=> UDP + H+ + Cerebroside (rxn01090, EC 2.4.1.47)
- Ceramide + CDPethanolamine <=> CMP + H+ + Ceramide phosphoethanolamine (rxn01092, EC 2.7.8.-)
- Ceramide + CDPcholine <=> CMP + H+ + Sphingomyelin (rxn01381, EC 2.7.8.3)
- Ceramide + CMPciliatine <=> CMP + H+ + Ceramide ciliatine (rxn03369, EC 2.7.8.-)
- Ceramide + 1-Phosphatidyl-myo-inositol <=> inositol-phosphoryl-D-ceramide (rxn12858)
- H2O + Ceramide <=> Sphinganine (rxn13174)
- Ceramide + Lecithin <=> Sphingomyelin + 1,2-Diacyl-sn-glycerol (rxn14381, EC 2.7.8.27)
- H2O + H+ + Ceramide <=> Sphingoid + Fatty acid (rxn15216, EC 3.5.1.23)
- Ceramide + Lecithin <=> Sphingomyelin + 1,2-Diacyl-sn-glycerol (rxn39927)
- H2O + H+ + Ceramide <=> Sphingoid + Fatty-Acids (rxn40731, EC 3.5.1.23)
- Ceramide + UDP-D-galactopyranose <=> UDP + H+ + A-GALACTOSYLCERAMIDE (rxn44988)
- O2 + 2 H+ + Ceramide + 2 FERROCYTOCHROME-B5 <=> 2 H2O + 2 FERRICYTOCHROME-B5 + Sphinga-4E-8E-dienine-Ceramides (rxn46122, EC 1.14.19.18)